prelecanindole, lecanindole B, sespendole, trans-cyclosespendole and 2 more biosynthetic gene cluster from  Albophoma Albaphoma yamanashiensis (Tolypocladium album) FO-254 (MIBiG BGC0002933)

Organism:  Albophoma Albaphoma yamanashiensis (Tolypocladium album) FO-254 (NCBI taxon 1635095)
Biosynthetic class: terpene, Diterpene (precursor FPP; prenyltransferases sesE; synthases sesB)
Locus: BCKH01000011, positions 218505-239133. Evidence linking the locus to the compound: Heterologous expression [doi:10.1021/acs.orglett.3c02412]
Annotation: completeness complete, quality high, entry retired (validation failed).

Compounds
prelecanindole: C23H31NO, 337.2400 Da; class Atypical terpenoid, Sesquiterpenoid; moieties indole, sesquiterpene; SMILES O[C@H]1CC[C@@]2(C)[C@@](C1(C)C)([H])CC[C@@]([C@]32C)([H])CC4=C3NC5=CC=CC=C54; structure evidence: NMR [doi:10.1021/acs.orglett.3c02412]
lecanindole B: C23H29NO2, 351.2200 Da; class Atypical terpenoid, Sesquiterpenoid; moieties indole, sesquiterpene; SMILES O=C1CC[C@@]2(C)[C@@](C1(C)C)(O)CC[C@@]([C@]32C)([H])CC4=C3NC5=CC=CC=C54; structure evidence: NMR [doi:10.1021/acs.orglett.3c02412]
sespendole: C33H45NO4, 519.3300 Da; class Atypical terpenoid, Sesquiterpenoid; moieties indole, sesquiterpene; SMILES O=C1CC[C@@]2(C)[C@@](C1(C)C)(O)CC[C@@]([C@]32C)([H])CC4=C3NC5=CC=C([C@H](O)[C@@H](O6)C6(C)C)C(C/C=C(C)/C)=C54; structure evidence: NMR [doi:10.1021/acs.orglett.3c02412]
trans-cyclosespendole: C33H43NO4, 517.3200 Da; class Atypical terpenoid, Sesquiterpenoid; moieties indole sesquiterpene; SMILES O=C1CC[C@@]2(C)[C@@](C1(C)C)(O)CC[C@@]([C@]32C)([H])CC4=C3NC5=CC=C6C(C[C@](C(C)(C)OC7(C)C)([H])[C@@]7([H])C6=O)=C54; structure evidence: NMR [doi:10.1021/acs.orglett.3c02412]
16-prenyllecanindole B: C28H37NO2, 419.2800 Da; class Atypical terpenoid, Sesquiterpenoid; moieties indole, sesquiterpene; SMILES O=C1CC[C@@]2(C)[C@@](C1(C)C)(O)CC[C@@]([C@]32C)([H])CC4=C3NC5=CC=CC(C/C=C(C)/C)=C54; structure evidence: MS/MS [doi:10.1021/acs.orglett.3c02412]
16,17-diprenyllecanindole B: C33H45NO2, 487.3500 Da; moieties indole, sesquiterpene; SMILES O=C1CC[C@@]2(C)[C@@](C1(C)C)(O)CC[C@@]([C@]32C)([H])CC4=C3NC5=CC=C(C/C=C(C)/C)C(C/C=C(C)/C)=C54; structure evidence: NMR [doi:10.1021/acs.orglett.3c02412]

Linked to BGC0001260 (Evidence via feeding experiment/heterologous expression)

Annotated genes
sesJ: cytochrome P450 monooxygenase
sesE: indole prenyltransferase, farnesyl prenyltransferase
sesB: indole sesquiterpene cyclase
sesM: FAD-dependent monoxygenase, epoxidase
sesQ: cytochrome P450 monooxygenase

References: doi:10.1021/acs.orglett.3c02412